MNXR177853: cis,cis-delta17,29-3-oxo-C48:2-[acyl-carrier protein] synthase

Reaction: O-[S-(15Z,27Z-hexatetracontadienoylpantetheine)-4'-phosphoryl]-L-serine residue + Malonyl-acyl-carrierprotein- = O-[S-3-oxo-(17Z,29Z-octatetracontadienoylpantetheine)-4'-phosphoryl]-L-serine residue + CO2 + Holo-ACP-Synthases
Not balanced or not checked.
EC numbers: 2.3.1.179 (beta-ketoacyl-[acyl-carrier-protein] synthase II)

The same reaction in each source database:
- ModelSEED rxn26690 (cis,cis-delta17,29-3-oxo-C48:2-[acyl-carrier protein] synthase; RXN1G-660.c): Malonyl-acyl-carrierprotein- + a cis,cis-delta15,27-C46:2-[acp] = CO2 + Holo-ACP-Synthases + a cis,cis-delta17,29-3-oxo-C48:2-[acp]
